N3-methylcytosine (cpd27626) in ModelSEED biochemistry

formula C5H7N3O, charge 0, mass 125.0; SMILES Cn1c(N)ccnc1=O; InChIKey KOLPWZCZXAMXKS-UHFFFAOYSA-N

Synonyms: 3-methylcytosine; 6-amino-1-methylpyrimidin-2(1H)-one

MetaCyc N3-METHYLCYTOSINE; ChEBI 39992

Formed in:
- H2O + an N(3)-methyl-2'-deoxycytidine in double-stranded DNA <=> H+ + N3-methylcytosine + a 2'-deoxyribose 5'-phosphate in double-stranded DNA (rxn53932)
Consumed in:
- O2 + 2-Oxoglutarate + N3-methylcytosine => CO2 + Succinate + Formaldehyde + Cytosine (rxn26486, EC 1.14.11.33)